EC 1.12.2.1: cytochrome-c3 hydrogenase (BRENDA) (part 2 of 2)
Reaction: H2 + 2 ferricytochrome c3 = 2 H+ + 2 ferrocytochrome c3

Vignais, P.M. H/D exchange reactions and mechanistic aspects of the hydrogenases (2005), Coord. Chem. Rev., 249, 1677-1690.
Organisms: Desulfovibrio vulgaris, Desulfovibrio vulgaris Miyazaki
Substrates and products: the enzyme catalyzes the conversion of para-H2 to normal H2 over D2O as well as the isotope exchange reaction in the H2D2O system [Desulfovibrio vulgaris, Desulfovibrio vulgaris Miyazaki]

Valente, F.M.; Oliveira, A.S.; Gnadt, N.; Pacheco, I.; Coelho, A.V.; Xavier, A.V.; Teixeira, M.; Soares, C.M.; Pereira, I.A. Hydrogenases in Desulfovibrio vulgaris Hildenborough: structural and physiologic characterisation of the membrane-bound [NiFeSe] hydrogenase (2005), J. Biol. Inorg. Chem., 10, 667-682.
Organisms: Desulfovibrio vulgaris, Desulfovibrio vulgaris Hildenborough
Protein: Hildenborough [Desulfovibrio vulgaris, Desulfovibrio vulgaris Hildenborough]
Natural substrates and products: H2 + ferricytochrome c3 -> H+ + ferrocytochrome c3 [Desulfovibrio vulgaris, Desulfovibrio vulgaris Hildenborough]
Substrates and products: H+ + ferrocytochrome c3 -> H2 + ferricytochrome c3 [Desulfovibrio vulgaris, Desulfovibrio vulgaris Hildenborough]; H+ + reduced methyl viologen -> H2 + methyl viologen [Desulfovibrio vulgaris, Desulfovibrio vulgaris Hildenborough]; H2 + ferricytochrome c -> H+ + ferrocytochrome c [Desulfovibrio vulgaris, Desulfovibrio vulgaris Hildenborough]; reduced methyl viologen + H+ -> oxidized methyl viologen + H2 [Desulfovibrio vulgaris, Desulfovibrio vulgaris Hildenborough]
Metals and ions: Fe (NiFeSe enzyme) [Desulfovibrio vulgaris]; Fe ([NiFeSe] enzyme, ratio Ni:Se:Fe is 1:1:15) [Desulfovibrio vulgaris]; Ni (NiFeSe enzyme, contains selenium in equimolar amounts to Ni) [Desulfovibrio vulgaris]; Ni ([NiFeSe] enzyme, ratio Ni:Se:Fe is 1:1:15) [Desulfovibrio vulgaris]; Se (NiFeSe enzyme, contains selenium in equimolar amounts to Ni) [Desulfovibrio vulgaris]; Se ([NiFeSe] enzyme, ratio Ni:Se:Fe is 1:1:15) [Desulfovibrio vulgaris]
Activators (+): Phospholipid (H2-production from reduced methyl viologen requires phospholipids) [Desulfovibrio vulgaris]
Localisation: cytoplasmic membrane [Desulfovibrio vulgaris]; cytoplasmic membrane (of lactate/sulfate grown cells. The enzyme is present in the cell in two states: the majority is membrane-associated (the [NiFeSe]m form) and a minor amount is soluble (the [NiFeSe]s form)) [Desulfovibrio vulgaris]; soluble (of lactate/sulfate grown cells. The enzyme is present in the cell in two states: the majority is membrane-associated (the [NiFeSe]m form) and a minor amount is soluble (the [NiFeSe]s form)) [Desulfovibrio vulgaris]
Source tissue: culture condition:lactate/sulfate-grown cell [Desulfovibrio vulgaris]
Post-translational modification: lipoprotein (post-translationally modified, probably by the binding of a lipidic group at the N-terminus. The presence of such a group explains the membrane association of the enzyme, the requirement of phospholipids for maximal activity, and the blockage of the large subunit to N-terminal sequencing) [Desulfovibrio vulgaris]
Subunits: x * 63000 + x * 35000, SDS-PAGE [Desulfovibrio vulgaris]
Molecular weight: 35000 Da (x * 63000 + x * 35000, SDS-PAGE) [Desulfovibrio vulgaris]; 63000 Da (x * 63000 + x * 35000, SDS-PAGE) [Desulfovibrio vulgaris]
Oxidation stability: resistance of the [NiFeSe] Hase to inactivation by oxygen [Desulfovibrio vulgaris]
Names used: [NiFeSe] Hase [Desulfovibrio vulgaris]; [NiFeSe] hydrogenase [Desulfovibrio vulgaris]

Pieulle, L.; Morelli, X.; Gallice, P.; Lojou, E.; Barbier, P.; Czjzek, M.; Bianco, P.; Guerlesquin, F.; Hatchikian, E.C. The type I/type II cytochrome c3 complex: an electron transfer link in the hydrogen-sulfate reduction pathway (2005), J. Mol. Biol., 354, 73-90.
Organisms: Desulfocurvibacter africanus
Natural substrates and products: H2 + ferricytochrome c3 -> H+ + ferrocytochrome c3 (the type I cytochrome C3 complex is more efficient than type II cytochrome c3 complex as electron acceptor from hydrogenase)

Park, H.S.; Lin, S.; Voordouw, G. Ferric iron reduction by Desulfovibrio vulgaris Hildenborough wild type and energy metabolism mutants (2007), Antonie van Leeuwenhoek, 93, 79-85.
Organisms: Desulfovibrio vulgaris, Desulfovibrio vulgaris Hildenborough
Substrates and products: Fe(III)-nitrilotriacetate + ferricytochrome c3 -> Fe(II)-nitrilotriacetate + ferrocytochrome c3 [Desulfovibrio vulgaris, Desulfovibrio vulgaris Hildenborough]; H2 + ferricytochrome c3 -> H+ + ferrocytochrome c3 [Desulfovibrio vulgaris, Desulfovibrio vulgaris Hildenborough]
Localisation: periplasm [Desulfovibrio vulgaris]
Names used: [FeFe] hydrogenase [Desulfovibrio vulgaris]

Marshall, M.J.; Plymale, A.E.; Kennedy, D.W.; Shi, L.; Wang, Z.; Reed, S.B.; Dohnalkova, A.C.; Simonson, C.J.; Liu, C.; Saffarini, D.A.; Romine, M.F.; Zachara, J.M.; Beliaev, A.S.; Fredrickson, J.K. Hydrogenase- and outer membrane c-type cytochrome-facilitated reduction of technetium(VII) by Shewanella oneidensis MR-1 (2008), Environ. Microbiol., 10, 125-136.
Organisms: Shewanella oneidensis, Shewanella oneidensis MR-1 / ATCC 700550
Substrates and products: H2 + ammonium pertechnetate -> ? (the reaction requires the presence of c-type cytochromes) [Shewanella oneidensis, Shewanella oneidensis MR-1 / ATCC 700550]; lactate + ammonium pertechnetate -> ? (the reaction requires the presence of c-type cytochromes) [Shewanella oneidensis, Shewanella oneidensis MR-1 / ATCC 700550]
Names used: Fe-only hydrogenase [Shewanella oneidensis]; HydAB [Shewanella oneidensis]

Valente, F.M.; Pereira, P.M.; Venceslau, S.S.; Regalla, M.; Coelho, A.V.; Pereira, I.A. The [NiFeSe] hydrogenase from Desulfovibrio vulgaris Hildenborough is a bacterial lipoprotein lacking a typical lipoprotein signal peptide (2007), FEBS Lett., 581, 3341-3344.
Organisms: Desulfovibrio vulgaris, Desulfovibrio vulgaris Hildenborough
Substrates and products: H2 + ferricytochrome c3 -> H+ + ferrocytochrome c3 [Desulfovibrio vulgaris, Desulfovibrio vulgaris Hildenborough]
Localisation: membrane [Desulfovibrio vulgaris]
Post-translational modification: lipoprotein [Desulfovibrio vulgaris]
Names used: HysAB [Desulfovibrio vulgaris]; [NiFeSe] hydrogenase [Desulfovibrio vulgaris]; [NiFe] Hase [Desulfovibrio vulgaris]

Iida, S.; Asakura, N.; Tabata, K.; Okura, I.; Kamachi, T. Role of positive charge of lysine residue on cytochrome c3 for electrostatic interaction with hydrogenase (2007), J. Porphyr. Phthalocyanines, 11, 66-73.
Organisms: Desulfovibrio vulgaris
Substrates and products: H2 + ferricytochrome c3 -> H+ + ferrocytochrome c3
Cofactors: heme (contains 4 heme per mol)
Names used: [NiFe]-hydrogenase

Teixeira, V.H.; Soares, C.M.; Baptista, A.M. Proton pathways in a [NiFe]-hydrogenase: A theoretical study (2008), Proteins, 70, 1010-1022.
Organisms: Megalodesulfovibrio gigas
Substrates and products: H2 + ferricytochrome c3 <=> H+ + ferrocytochrome c3
Cofactors: iron-sulfur centre (the active site of this protein is located in the large subunit, and the small subunit contains one [3Fe4S] and two [4Fe4S] iron-sulfur centres); NAD+
Subunits: heterodimer (1 * 62000 + 1 * 26000, SDS-PAGE)
Molecular weight: 26000 Da (1 * 62000 + 1 * 26000, SDS-PAGE); 62000 Da (1 * 62000 + 1 * 26000, SDS-PAGE); 88000 Da (SDS-PAGE)
Names used: [NiFe]-hydrogenase

Maltempi de Souza, E.; de Oliveira Pedrosa, F.; Wassem, R.; Ford, C.M.; Yates, M.G. Genes involved in Sec-independent membrane targeting of hydrogenase in Azotobacter chroococcum (2007), Res. Microbiol., 158, 272-278.
Organisms: Azotobacter chroococcum, Azotobacter chroococcum MCD1
Substrates and products: H2 + methylene blue <=> H+ + reduced methylene blue (the reation is dependent on the presence of b-type cytochrome HupZ) [Azotobacter chroococcum, Azotobacter chroococcum MCD1]
Localisation: soluble [Azotobacter chroococcum]
pH optimum: 8 [Azotobacter chroococcum]

Rashamuse, K.; Mutambanengwe, C.; Whiteley, C. Enzymatic recovery of platinum (IV) from industrial wastewater using a biosulphidogenic hydrogenase (2008), Afr. J. Biotechnol., 7, 1087-1095.
Organisms: Bacteria
Protein: sulphate reducing bacteria
Substrates and products: ferricytochrome c3 + 2 H2 -> ferrocytochrome c3 + 4 H+ (48% relative activity compared to activity with oxidized methyl viologen); H2 + oxidized dichloroindophenol -> H+ + ? (30% relative activity compared to activity with oxidized methyl viologen); H2 + oxidized methyl viologen -> H+ + reduced methyl viologen (100% relative activity); H2 + potassium ferricyanide -> H+ + ? (34% relative activity compared to activity with oxidized methyl viologen); hydrogen-dependent platinum (IV) reducing activity in the presence of hydrogenase and its physiological electron carrier, cytochrome c3
Cofactors: cytochrome c3 (hydrogen-dependent platinum (IV) reducing activity in the presence of hydrogenase and its physiological electron carrier, cytochrome c3. Reduction of platinum by the purified hydrogenase enzyme alone yields about 10% removal after 3 h incubation while after the addition of cytochrome c3 there is a slight increase to 15%. Suppression of enzyme activity due to the extreme acid pH of 0.38 of the effluent)
Metals and ions: Iron (increases activity by 1.8%); Nickel (increases activity by 1.6%)
Inhibitors (-): Ag+ (1 mM, 97% inhibition); Cr6+ (1 mM, complete inhibition); Cu2+ (1 mM, 95% inhibition); Zn2+ (1 mM, 79% inhibition)
KM: 0.0052 mM for methyl viologen
kcat: 3.6 s-1 for methyl viologen
Specific activity: 3817 µmol/min/mg (crude sonicate); 35340 µmol/min/mg (9.26fold purified)
Localisation: membrane
Subunits: x * 58000, SDS-PAGE
Molecular weight: 58000 Da (x * 58000, SDS-PAGE)
pH optimum: 7.5-8
Temperature optimum: 35-40 °C
Thermal stability: 35-40 °C (at optimal temperature range of 35-40°C, a minimal activity loss during the first 10 to 20 min and thereafter, activity steadily decreases as incubation time increases. After 80 min of incubation, the enzyme loses 75-80% of all of its activity); 55 °C (completely denatured above)
Purification: by sonication, PEG 20000 concentration, ion exchange chromatography and gel filtration, 9.26fold purified with a yield of 51.8%
Application: industry (platinum (IV) recovery from an industrial effluent through a biosulphidogenic sulphate reducing bacteria consortium via a hydrogenase-cytochrome c3 enzyme system that removes electrons from hydrogen to the platinum metal that acts as a final electron acceptor)

Caffrey, S.M.; Park, H.S.; Been, J.; Gordon, P.; Sensen, C.W.; Voordouw, G. Gene expression by the sulfate-reducing bacterium Desulfovibrio vulgaris Hildenborough grown on an iron electrode under cathodic protection conditions (2008), Appl. Environ. Microbiol., 74, 2404-2413.
Organisms: Desulfovibrio vulgaris str. Hildenborough
Protein: hynB1 (Q06173)
Substrates and products: H2 + acceptor -> H+ + reduced acceptor (electrode-grown cells overexpress the hyn-1 gene for [NiFe] hydrogenase 1)
Metals and ions: Fe; Ni
Names used: Hyn-1B; Hyn1 hydrogenase; [NiFe] hydrogenase 1

Li, X.; Luo, Q.; Wofford, N.Q.; Keller, K.L.; McInerney, M.J.; Wall, J.D.; Krumholz, L.R. A molybdopterin oxidoreductase is involved in H2 oxidation in Desulfovibrio desulfuricans G20 (2009), J. Bacteriol., 191, 2675-2682.
Organisms: Desulfovibrio desulfuricans, Desulfovibrio desulfuricans G20
Substrates and products: H2 + oxidized acceptor -> H+ + reduced acceptor [Desulfovibrio desulfuricans, Desulfovibrio desulfuricans G20]
Function: malfunction (the hyd B mutant grows more slowly than the parental strain) [Desulfovibrio desulfuricans]
Cloning: ligated into plasmid pMO719 and expressed in Escherichia coli GC5 competent cells [Desulfovibrio desulfuricans]
Names used: hyd B [Desulfovibrio desulfuricans]

Walker, C.B.; He, Z.; Yang, Z.K.; Ringbauer, J.A.; He, Q.; Zhou, J.; Voordouw, G.; Wall, J.D.; Arkin, A.P.; Hazen, T.C.; Stolyar, S.; Stahl, D.A. The electron transfer system of syntrophically grown Desulfovibrio vulgaris (2009), J. Bacteriol., 191, 5793-5801.
Organisms: Desulfovibrio vulgaris str. Hildenborough
Protein: hynB1 (Q06173)
Function: malfunction (Hyn mutant impairs syntrophic growth but has little effect on growth via sulfate respiration. Cocultures established with DETLAhyd and DELTAhyn-1 mutants achieve cell densities comparable to those of the wild-type on both lactate and pyruvate, but the growth rates are reduced)
Expression: up-regulated (during syntrophic growth on lactate with a hydrogenotrophic methanogen, Hyn is upregulated compared with its expression in sulfate-limited monocultures)
Localisation: periplasm
Variants: Hyn mutant impairs syntrophic growth but has little effect on growth via sulfate respiration. Cocultures established with DETLAhyd and DELTAhyn-1 mutants achieve cell densities comparable to those of the wild-type on both lactate and pyruvate, but the growth rates are reduced
Names used: HynAB-1

Paixao, V.B.; Vis, H.; Turner, D.L. Redox linked conformational changes in cytochrome c3 from Desulfovibrio desulfuricans ATCC 27774 (2010), Biochemistry, 49, 9620-9629.
Organisms: Desulfovibrio desulfuricans
Substrates and products: H2 + ferricytochrome c3 -> H+ + ferrocytochrome c3 (cytochrome c3 receives two protons and two electrons from hydrogenase for transport to the membrane, and converting electronic energy into proton motive force)

Quintas, P.O.; Oliveira, M.S.; Catarino, T.; Turner, D.L. Electron transfer between multihaem cytochromes c3 from Desulfovibrio africanus (2013), Biochim. Biophys. Acta, 1827, 502-506.
Organisms: Desulfocurvibacter africanus
Substrates and products: H2 + ferricytochrome c3 -> H+ + ferrocytochrome c3 (isoform type I cytochrome c3 has the potential to transfer two electrons at a time. The two isoforms type I and type II cytochrome c3 are physiological partners but only single-electron transfers occur in solution)

Ciaccafava, A.; Alberola, M.; Hameury, S.; Infossi, P.; Giudici-Orticoni, M.; Lojou, E. Hydrogen bioelectrooxidation in ionic liquids: From cytochrome c 3 redox behavior to hydrogenase activity (2011), Electrochim. Acta, 56, 3359-3368.
Organisms: Desulfovibrio vulgaris, Desulfovibrio vulgaris Hildenborough
Application: synthesis (adsorption of cytochrome c3 at a pyrolytic graphite electrode is observed in the room-temperature ionic liquids 1-butyl-3-methylimidazolium tetrafluoroborate, 1-ethyl-3-methylimidazolium tetrafluoroborate and 1-ethyl-3-methylimidazolium bis(trifluoromethanesulfonyl)imide. The electrochemical signal differs however from that obtained in aqueous buffer, and depended on the type of room-temperature ionic liquids. 1-Ethyl-3-methylimidazolium bis(trifluoromethanesulfonyl)imide, as a hydrophobic non-water-miscible room-temperature ionic liquids, stabilizes the native form of cytochrome c3 and allows an amount of electroactive protein 30fold higher than observed in aqueous buffer. Catalytic oxidation of H2 via [NiFe] hydrogenase mediated by cytochrome c33 fails however, possibly due to inhibition of the hydrogenase in presence of room-temperature ionic liquids) [Desulfovibrio vulgaris]

Topin, J.; Rousset, M.; Antonczak, S.; Golebiowski, J. Kinetics and thermodynamics of gas diffusion in a NiFe hydrogenase (2012), Proteins, 80, 677-682.
Organisms: Solidesulfovibrio fructosivorans
Protein: hydA (P18187) (small subunit)
Inhibitors (-): O2 (wild-type tends to attract O2 molecules close to the active site)
Variants: V74Q (while wild-type tends to attract O2 molecules close to the active site, the V74Q mutant favors the localization of O2 about 20 A away from it. In the mutant, the glutamine residue produces an energy barrier height higher than the one found when a valine is present as in wild-type. In the V74Q mutant, the enzyme inhibition by O2 is lowered from both a kinetic and a thermodynamic point of view with respect to the wild-type enzyme)

Sugimoto, Y.; Kitazumi, Y.; Shirai, O.; Nishikawa, K.; Higuchi, Y.; Yamamoto, M.; Kano, K. Electrostatic roles in electron transfer from [NiFe] hydrogenase to cytochrome c3 from Desulfovibrio vulgaris Miyazaki F (2017), Biochim. Biophys. Acta, 1865, 481-487 .
Organisms: Desulfovibrio vulgaris, Desulfovibrio vulgaris Miyazaki F
Natural substrates and products: H2 + ferricytochrome c3 -> H+ + ferrocytochrome c3 [Desulfovibrio vulgaris, Desulfovibrio vulgaris Miyazaki F]
Names used: H2ase [Desulfovibrio vulgaris]; [NiFe] hydrogenase [Desulfovibrio vulgaris]

Yagi, T.; Ogo, S.; Higuchi, Y. Catalytic cycle of cytochrome-c3 hydrogenase, a [NiFe]-enzyme, deduced from the structures of the enzyme and the enzyme mimic (2014), Int. J. Hydrogen Energy, 39, 18543-18550 .
Organisms: Desulfovibrio vulgaris, Desulfovibrio vulgaris Miyazaki F
Protein: hydA (P21853) [Desulfovibrio vulgaris, Desulfovibrio vulgaris Miyazaki F]
Natural substrates and products: H2 + ferricytochrome c3 -> H+ + ferrocytochrome c3 [Desulfovibrio vulgaris, Desulfovibrio vulgaris Miyazaki F]
Substrates and products: H2 + methylviologen-dication -> H+ + methylviologen [Desulfovibrio vulgaris, Desulfovibrio vulgaris Miyazaki F]
Cofactors: [Ni-Fe]-center [Desulfovibrio vulgaris]
Names used: cytochrome-c3 hydrogenase [Desulfovibrio vulgaris]